ARPC1A: innate immunity interactions
Curated in InnateDB. Organism: Homo sapiens.

ARPC1A interacts with ELAVL1 (physical association; ARPC1A rna). anti bait coimmunoprecipitation, epithelial cell, cervical cancer cell line, PMID 19322201